Protein: MYH7 (myosin heavy chain 7)
Species: Homo sapiens
Database: PhosphoSitePlus regulatory sites
Protein type: Motility/polarity/chemotaxis; Motor
UniProt: P12883

Modified sites with a known effect (11):
- K34 acetylation: QTRPFDLkKDVFVPD | domain Myosin_N | function: protein conformation | PMID 35502901
- K58 acetylation: IVSREGGkVTAETEY | domain Myosin_N | function: molecular association, regulation; protein conformation | PMID 35502901
- S210 phosphorylation: DRSKKDQsPGKGTLE | domain Myosin_head | function: protein conformation | PMID 35502901
- K213 acetylation: KKDQSPGkGTLEDQI | function: protein conformation | PMID 35502901
- T215 phosphorylation: DQSPGKGtLEDQIIQ | domain Myosin_head | function: protein conformation | PMID 35502901
- K429 acetylation: YATGALAkAVYERMF | function: protein conformation | PMID 35502901
- K951 acetylation: EDECSELkRDIDDLE | domain Myosin_tail_1 | function: protein conformation | PMID 35502901
- K1195 acetylation: TAAALRKkHADSVAE | domain Myosin_tail_1 | function: protein conformation | PMID 35502901
- T1309 phosphorylation: TRGKLTYtQQLEDLK | domain Myosin_tail_1 | function: protein conformation | note: in the presence of RYR1 mutations, myopathy MyH7 sites are added, and MYH2 sitesa are missing, ATP turnover time was significantly decreased | PMID 37602753
- S1362 phosphorylation: AELQRVLsKANSEVA | domain Myosin_tail_1 | function: protein conformation | note: Ser1362 phosphorylation alters the protein structue; in the presence of RYR1 mutations, myopathy MyH7 sites are added, and MYH2 sitesa are missing, ATP turnover time was significantly decreased | PMID 37602753
- K1410 acetylation: AVEAVNAkCSSLEKT | function: protein conformation | note: in the presence of RYR1 mutations, myopathy MyH7 sites are added, and MYH2 sitesa are missing, ATP turnover time was significantly decreased | PMID 37602753
